Downstream Effects of Mutations in SOD1 and TARDBP Converge on Gene Expression Impairment in Patient-Derived Motor Neurons
Downstream Effects of Mutations in SOD1 and TARDBP Converge on Gene Expression Impairment in Patient-Derived Motor Neurons. Banaja P. Dash, et al. Int J Mol Sci. 2022 Sep;23(17):9652. PMC9456253, F4

Integrated analysis on hub genes further highlighted one main pathway in SOD1- and TDP43 ALS. (A) Top 10 hub genes from SOD1- and (B) TDP43-ALS identified using the cytoHubba plugin (Cytoscape) among TDP43-ALS and SOD1-ALS datasets. The deeper the color of the node, the higher the level of significance at the PPI network. (C) The hub gene-transcription factor (TF) regulatory interaction networks in SOD1- and (D) TDP43-ALS datasets. Red and pink nodes stand for the hub gene and blue and green diamond stands for the transcription factor.

Automatic matches of the figure's words to Homo sapiens gene names (unchecked): RPS6, RPL11, RPL10A, CREB1, TP53, RPL3, RELA, ELK4, YY1, RPLP0, MEF2A, NR2F1, RPL6, RPL5, STAT1, FOXL1, RPL13, RUNX2, GATA2, HNF4A, SREBF2, ARID3A, NR3C1, FOXF2, PPARG, RPS8, POU2F2, NFKB1, IRF2, NFYA, TFAP2A, RPS24, NRF1, E2F1, FOXA1, SRF, E2F6, ESR1, STAT3, TAF10, TAF6, ELK1, TAF12, TAF1, EN1, TFAP2C, JUN, TAF4, AK6, TAF11, PAX2, TP63, GATA3, USF2, TAF5, TAF7, LSM7, NKX3-2, MAX, ZNF354C, NFIC
Automatic matches of the figure's words to Mus musculus gene names (unchecked): Rps6, Rpl11, Rpl10a, Creb1, Rpl3, Rela, Elk4, Yy1, Rplp0, Mef2a, Nr2f1, Rpl6, Rpl5, Stat1, Foxl1, Rpl13, Runx2, Gata2, Hnf4a, Srebf2, Arid3a, Nr3c1, Foxf2, Pparg, Rps8, Pou2f2, Nfkb1, Irf2, Nfya, Tfap2a, Rps24, Nrf1, E2f1, Foxa1, Srf, E2f6, Esr1, Stat3, Taf10, Taf6, Elk1, Taf12, Taf1, En1, Tfap2c, Jun, Taf4, Ak6, Taf11, Pax2, Gata3, Usf2, Taf5, Taf7, Lsm7, Nkx3-2, Max, Nfic
